Pathway: pyruvate fermentation
Organism: Staphylococcus aureus (strain MRSA252)

Class: Fermentation

Sub-pathway: formate from pyruvate
Step 1 of 1: Formate acetyltransferase, gene pflB (SAR0217), UniProt Q6GK90, EC 2.3.1.54
  formate + acetyl-CoA = pyruvate + CoA [RHEA:11844]
  Location: Cytoplasm
